Albeck2008_extrinsic_apoptosis (BioModels BIOMD0000000220)

Organism: Homo sapiens
Publication: PMID 18406323
Annotated as: KEGG hsa04210, Reactome REACT_1059, GO:0008624

This the model used in the article:
Quantitative analysis of pathways controlling extrinsic apoptosis in single cells.
Albeck JG, Burke JM, Aldridge BB, Zhang M, Lauffenburger DA, Sorger PK. Mol Cell. 2008 Apr 11;30(1):11-25. PMID: 18406323 , doi: 10.1016/j.molcel.2008.02.012
Abstract:
Apoptosis in response to TRAIL or TNF requires the activation of initiator caspases, which then activate the effector caspases that dismantle cells and cause death. However, little is known about the dynamics and regulatory logic linking initiators and effectors. Using a combination of live-cell reporters, flow cytometry, and immunoblotting, we find that initiator caspases are active during the long and variable delay that precedes mitochondrial outer membrane permeabilization (MOMP) and effector caspase activation. When combined with a mathematical model of core apoptosis pathways, experimental perturbation of regulatory links between initiator and effector caspases reveals that XIAP and proteasome-dependent degradation of effector caspases are important in restraining activity during the pre-MOMP delay. We identify conditions in which restraint is impaired, creating a physiologically indeterminate state of partial cell death with the potential to generate genomic instability. Together, these findings provide a quantitative picture of caspase regulatory networks and their failure modes.
The mitochondrial compartment is just added as a logical partition and its volume is not used in the mathematical formulas, to stick closer to the expressions used in the matlab files distributed with the original publication. There only the rate constants for bimolecular reactions are adapted by division by v , the ration of the volumes of the mitochondrial compartment and the total cell.
For BCL2 overexpression in figure 5, the initial BCL2 amount was increased by a factor 12 to 2.4*10 5 . For siRNA downregulation of XIAP its amount was multiplied by 0.13 to 1.3*10 4 .

Compartments: cell (size 1) GO:0005829; mitochondrion (size 1) GO:0005739

Species
- L [cell]: protein; initial 3000; UniProt P50591 TNFSF10; Reactome REACT_3803. TRAIL : L = 3000 correspond to 50 ng/ml SuperKiller TRAIL for experiments under saturating conditions use L = 60000
- R [cell]: protein; initial 200; UniProt O14763 TNFRSF10B; Reactome REACT_2540. TRAIL receptor : for experiments without siRNA R = 200
- flip [cell]: protein; initial 100; UniProt O15519 CFLAR; Reactome REACT_2438
- proC8 [cell]: symbol pC8; protein; initial 20000; UniProt Q14790 CASP8; Reactome REACT_4998.1
- casp8 [cell]: symbol C8; protein; initial 0; Reactome REACT_4185
- casp6 [cell]: symbol C6; protein; initial 0
- BAR [cell]: protein; initial 1000
- proC3 [cell]: symbol pC3; protein; initial 10000; UniProt P42574 CASP3
- casp3 [cell]: symbol C3; protein; initial 0
- Bid [cell]: protein; initial 40000; UniProt P55957 BID; Reactome REACT_3224
- tBid [cell]: protein; initial 0; UniProt P55957 BID; Reactome REACT_385
- proC6 [cell]: symbol pC6; protein; initial 10000; UniProt P55212 CASP6
- XIAP [cell]: protein; initial 100000; UniProt P98170 XIAP; Reactome REACT_5246
- Ub C3 [cell]: symbol C3_Ub; protein; initial 0; UniProt P42574 CASP3; UniProt P62988 UBA52. ubiquitinylated caspase 3
- PARP [cell]: protein; initial 1e+06; UniProt P09874 PARP1. EC substrate
- cPARP [cell]: symbol CPARP; protein; initial 0; UniProt P09874 PARP1. cleaved PARP
- Smac [cell]: protein; initial 0; UniProt Q9NR28 DIABLO; Reactome REACT_5375
- cytosolic Bcl-2 [cell]: symbol Bcl2c; protein; initial 20000; UniProt P10415 BCL2; Reactome REACT_3598
- Bax [cell]: protein; initial 100000; UniProt Q07812 BAX
- Bax# [cell]: symbol Bax_hash; protein; initial 0; UniProt Q07812 BAX. activated Bax
- Bcl-2 [mitochondrion]: symbol Bcl2; protein; initial 20000; UniProt P10415 BCL2. mitochondrial Bcl-2
- L:R [cell]: symbol L_R; complex; initial 0; Reactome REACT_5556; UniProt P50591 TNFSF10; UniProt O14763 TNFRSF10B. TRAIL-receptor complex
- R# [cell]: symbol R_hash; complex; initial 0; UniProt O14763 TNFRSF10B. activated receptor
- flip:R# [cell]: symbol flip_R_hash; complex; initial 0
- R#:pC8 [cell]: symbol R_hash_pC8; complex; initial 0
- C6:pC8 [cell]: symbol C6_pC8; complex; initial 0
- BAR:C8 [cell]: symbol BAR_C8; complex; initial 0
- C8:pC3 [cell]: symbol C8_pC3; complex; initial 0
- pC3:Apop [cell]: symbol pC3_Apop; complex; initial 0
- Apop [cell]: complex; initial 0; UniProt P99999 CYCS; UniProt O14727 APAF1; UniProt P55211 CASP9; Reactome REACT_5647; GO:0043293. apoptosome
- C8:Bid [cell]: symbol C8_Bid; complex; initial 0
- C3:pC6 [cell]: symbol C3_pC6; complex; initial 0
- XIAP:C3 [cell]: symbol XIAP_C3; complex; initial 0
- PARP:C3 [cell]: symbol PARP_C3; complex; initial 0
- Apop:XIAP [cell]: symbol Apop_XIAP; complex; initial 0
- Smac:XIAP [cell]: symbol Smac_XIAP; complex; initial 0
- Bcl2c:tBid [cell]: symbol Bcl2c_tBid; complex; initial 0
- Bax:tBid [cell]: symbol Bax_tBid; complex; initial 0
- Baxm:Bcl2 [mitochondrion]: symbol Baxm_Bcl2; complex; initial 0; UniProt P10415 BCL2; UniProt Q07812 BAX
- Bax4 [mitochondrion]: complex; initial 0; UniProt Q07812 BAX. Bax tetramer
- Bax2:Bcl2 [mitochondrion]: symbol Bax2_Bcl2; complex; initial 0; UniProt Q07812 BAX; UniProt P10415 BCL2
- Bax4:Bcl2 [mitochondrion]: symbol Bax4_Bcl2; complex; initial 0; UniProt P10415 BCL2; UniProt Q07812 BAX
- M [mitochondrion]: unknown; initial 500000. binding sites for activated Bax on the inner mitochondrial membrane
- Bax4:M [mitochondrion]: symbol Bax4_M; complex; initial 0; UniProt Q07812 BAX
- M# [mitochondrion]: symbol M_hash; unknown; initial 0. opened inner mitochondrial membrane pore
- Smac_m [mitochondrion]: symbol Smacm; protein; initial 100000; UniProt Q9NR28 DIABLO; Reactome REACT_5499
- M#:Smac_m [mitochondrion]: symbol M_hash_Smacm; complex; initial 0
- Smac released [mitochondrion]: symbol Smacr; protein; initial 0; UniProt Q9NR28 DIABLO; Reactome REACT_5375. Smac released into the mitochondrial intermembrane space
- CytoC_m [mitochondrion]: symbol CytoCm; protein; initial 500000; UniProt P99999 CYCS; Reactome REACT_14114
- M#:CytoC_m [mitochondrion]: symbol M_hash_CytoCm; complex; initial 0
- CytoC released [mitochondrion]: symbol CytoCr; protein; initial 0; UniProt P99999 CYCS; Reactome REACT_3942. cytochrom C released into the mitochondrial intermembrane space
- CytoC [cell]: protein; initial 0; UniProt P99999 CYCS
- Apaf [cell]: protein; initial 100000; UniProt O14727 APAF1
- CytoC:Apaf [cell]: symbol CytoC_Apaf; complex; initial 0
- Apaf# [cell]: symbol Apaf_hash; protein; initial 0
- proC9 [cell]: symbol pC9; protein; initial 100000; UniProt P55211 CASP9
- Baxm [mitochondrion]: protein; initial 0; UniProt Q07812 BAX
- Bax2 [mitochondrion]: complex; initial 0; UniProt Q07812 BAX. dimeric Bax

Reactions
1. re1 (heterodimer association): L [cell] + R [cell] <=> L:R [cell]
   rate = cell * (L * R * k1 - L_R * k_1)
   GO:0045569
2. re2: L:R [cell] => R# [cell]
   rate = cell * L_R * kc1
3. re3 (heterodimer association): R# [cell] + flip [cell] <=> flip:R# [cell]
   rate = cell * (R_hash * flip * k2 - flip_R_hash * k_2)
4. re4 (heterodimer association): R# [cell] + proC8 [cell] <=> R#:pC8 [cell]
   rate = cell * (R_hash * pC8 * k3 - R_hash_pC8 * k_3)
   Reactome REACT_961
5. re5 (dissociation): R#:pC8 [cell] => casp8 [cell] + R# [cell]
   rate = cell * R_hash_pC8 * kc3
   Reactome REACT_961
6. re6 (heterodimer association): casp6 [cell] + proC8 [cell] <=> C6:pC8 [cell]
   rate = cell * (C6 * pC8 * k7 - C6_pC8 * k_7)
7. re7 (truncation): C6:pC8 [cell] => casp8 [cell] + casp6 [cell]
   rate = cell * C6_pC8 * kc7
8. re8 (heterodimer association): casp8 [cell] + BAR [cell] <=> BAR:C8 [cell]
   rate = cell * (C8 * BAR * k4 - BAR_C8 * k_4)
9. re9 (heterodimer association): proC3 [cell] + casp8 [cell] <=> C8:pC3 [cell]
   rate = cell * (pC3 * C8 * k5 - C8_pC3 * k_5)
10. re10 (dissociation): C8:pC3 [cell] => casp8 [cell] + casp3 [cell]
   rate = cell * C8_pC3 * kc5
   EC 3.4.22.61
11. re11 (heterodimer association): casp8 [cell] + Bid [cell] <=> C8:Bid [cell]
   rate = cell * (C8 * Bid * k10 - C8_Bid * k_10)
12. re12 (dissociation): C8:Bid [cell] => tBid [cell] + casp8 [cell]
   rate = cell * C8_Bid * kc10
   EC 3.4.22.61
13. re13 (heterodimer association): proC3 [cell] + Apop [cell] <=> pC3:Apop [cell]
   rate = cell * (pC3 * Apop * k25 - pC3_Apop * k_25)
14. re14 (dissociation): pC3:Apop [cell] => casp3 [cell] + Apop [cell]
   rate = cell * pC3_Apop * kc25
15. re15 (heterodimer association): casp3 [cell] + proC6 [cell] <=> C3:pC6 [cell]
   rate = cell * (C3 * pC6 * k6 - C3_pC6 * k_6)
16. re16 (dissociation): C3:pC6 [cell] => casp3 [cell] + casp6 [cell]
   rate = cell * C3_pC6 * kc6
17. re17 (heterodimer association): casp3 [cell] + XIAP [cell] <=> XIAP:C3 [cell]
   rate = cell * (C3 * XIAP * k8 - XIAP_C3 * k_8)
18. re18 (dissociation): XIAP:C3 [cell] => Ub C3 [cell] + XIAP [cell]
   rate = cell * XIAP_C3 * kc8
19. re19 (heterodimer association): PARP [cell] + casp3 [cell] <=> PARP:C3 [cell]
   rate = cell * (PARP * C3 * k9 - PARP_C3 * k_9)
20. re20 (dissociation): PARP:C3 [cell] => cPARP [cell] + casp3 [cell]
   rate = cell * PARP_C3 * kc9
21. re21 (heterodimer association): XIAP [cell] + Apop [cell] <=> Apop:XIAP [cell]
   rate = cell * (XIAP * Apop * k27 - Apop_XIAP * k_27)
22. re22 (heterodimer association): XIAP [cell] + Smac [cell] <=> Smac:XIAP [cell]
   rate = cell * (XIAP * Smac * k28 - Smac_XIAP * k_28)
23. re23 (heterodimer association): tBid [cell] + cytosolic Bcl-2 [cell] <=> Bcl2c:tBid [cell]
   rate = cell * (tBid * Bcl2c * k11 - Bcl2c_tBid * k_11)
24. re24 (heterodimer association): tBid [cell] + Bax [cell] <=> Bax:tBid [cell]
   rate = cell * (tBid * Bax * k12 - Bax_tBid * k_12)
25. re25 (dissociation): Bax:tBid [cell] => tBid [cell] + Bax# [cell]
   rate = cell * Bax_tBid * kc12
26. re26 (transport): Bax# [cell] <=> Baxm [mitochondrion]
   rate = cell * (Bax_hash * k13 - Baxm * k_13)
27. re27 (heterodimer association): Baxm [mitochondrion] + Bcl-2 [mitochondrion] <=> Baxm:Bcl2 [mitochondrion]
   rate = mitochondrion * (Baxm * Bcl2 * k14 / v - Baxm_Bcl2 * k_14)
28. re29 (heterodimer association): Baxm [mitochondrion] + Baxm [mitochondrion] <=> Bax2 [mitochondrion]
   rate = mitochondrion * (Baxm * Baxm * k15 / v - Bax2 * k_15)
29. re30 (heterodimer association): Bax2 [mitochondrion] + Bax2 [mitochondrion] <=> Bax4 [mitochondrion]
   rate = mitochondrion * (Bax2 * Bax2 * k17 / v - Bax4 * k_17)
30. re31 (heterodimer association): Bcl-2 [mitochondrion] + Bax2 [mitochondrion] <=> Bax2:Bcl2 [mitochondrion]
   rate = mitochondrion * (Bcl2 * Bax2 * k16 / v - Bax2_Bcl2 * k_16)
31. re32 (heterodimer association): Bcl-2 [mitochondrion] + Bax4 [mitochondrion] <=> Bax4:Bcl2 [mitochondrion]
   rate = mitochondrion * (Bcl2 * Bax4 * k18 / v - Bax4_Bcl2 * k_18)
32. re33 (heterodimer association): Bax4 [mitochondrion] + M [mitochondrion] <=> Bax4:M [mitochondrion]
   rate = mitochondrion * (Bax4 * M * k19 / v - Bax4_M * k_19)
33. re34: Bax4:M [mitochondrion] => M# [mitochondrion]
   rate = mitochondrion * Bax4_M * kc19
34. re35 (heterodimer association): M# [mitochondrion] + Smac_m [mitochondrion] <=> M#:Smac_m [mitochondrion]
   rate = mitochondrion * (M_hash * Smacm * k21 / v - M_hash_Smacm * k_21)
35. re36 (dissociation): M#:Smac_m [mitochondrion] => M# [mitochondrion] + Smac released [mitochondrion]
   rate = mitochondrion * M_hash_Smacm * kc21
36. re37: Smac released [mitochondrion] <=> Smac [cell]
   rate = cell * (Smacr * k26 - Smac * k_26)
37. re38 (heterodimer association): M# [mitochondrion] + CytoC_m [mitochondrion] <=> M#:CytoC_m [mitochondrion]
   rate = mitochondrion * (M_hash * CytoCm * k20 / v - M_hash_CytoCm * k_20)
38. re39 (dissociation): M#:CytoC_m [mitochondrion] => CytoC released [mitochondrion] + M# [mitochondrion]
   rate = mitochondrion * M_hash_CytoCm * kc20
39. re40: CytoC released [mitochondrion] <=> CytoC [cell]
   rate = cell * (CytoCr * k22 - CytoC * k_22)
40. re41 (heterodimer association): CytoC [cell] + Apaf [cell] <=> CytoC:Apaf [cell]
   rate = cell * (CytoC * Apaf * k23 - CytoC_Apaf * k_23)
41. re42 (dissociation): CytoC:Apaf [cell] => CytoC [cell] + Apaf# [cell]
   rate = cell * CytoC_Apaf * kc23
42. re43 (heterodimer association): Apaf# [cell] + proC9 [cell] <=> Apop [cell]
   rate = cell * (Apaf_hash * pC9 * k24 - Apop * k_24)

Rules and equations
- C3_tot = pC3 + C8_pC3 + pC3_Apop + C3 + C3_pC6 + XIAP_C3 + PARP_C3 + C3_Ub
- C3_frac = (C3 + C3_pC6 + XIAP_C3 + PARP_C3) / C3_tot
- C3_UB_frac = C3_Ub / C3_tot
- pC3_frac = (pC3 + C8_pC3 + pC3_Apop) / C3_tot
- fC3_fract = C3 / C3_tot
- cPARP_frac = CPARP / (CPARP + PARP + PARP_C3)

Parameters
k1 = 4e-07; k_1 = 0.001; kc1 = 1e-05; k2 = 1e-06; k_2 = 0.001; k3 = 1e-06; k_3 = 0.001; kc3 = 1; k4 = 1e-06; k_4 = 0.001; k5 = 1e-07; k_5 = 0.001
kc5 = 1; k6 = 1e-06; k_6 = 0.001; kc6 = 1; k7 = 3e-08; k_7 = 0.001; k8 = 2e-06; k_8 = 0.001; kc8 = 0.1; k9 = 1e-06; k_9 = 0.01; kc9 = 1
k10 = 1e-07; k_10 = 0.001; kc10 = 1; k11 = 1e-06; k_11 = 0.001; k12 = 1e-07; k_12 = 0.001; kc12 = 1; k13 = 0.01; k_13 = 0.01; k14 = 1e-06; k_14 = 0.001
k15 = 1e-06; k_15 = 0.001; k16 = 1e-06; k_16 = 0.001; k17 = 1e-06; k_17 = 0.001; k18 = 1e-06; k_18 = 0.001; k19 = 1e-06; k_19 = 0.001; kc19 = 1; k20 = 2e-06
k_20 = 0.001; kc20 = 10; k21 = 2e-06; k_21 = 0.001; kc21 = 10; k22 = 0.01; k_22 = 0.01; k23 = 5e-07; k_23 = 0.001; kc23 = 1; k24 = 5e-08; k_24 = 0.001
k25 = 5e-09; k_25 = 0.001; kc25 = 1; k26 = 0.01; k_26 = 0.01; k27 = 2e-06; k_27 = 0.001; k28 = 7e-06; k_28 = 0.001; kc7 = 1; v = 0.07